diphenyldiselenide
Rattus norvegicus, Comparative Toxicogenomics Database, MeSH C061132

Diphenyldiselenide results in decreased expression of protein:
- Gfap, Slc17a7, Snap25 (PMID 19926633)

Diphenyldiselenide results in decreased activity of protein:
- Alad (PMID 17975852)
- Cat (PMID 21620807)

Diphenyldiselenide results in increased expression of protein:
- Slc1a1, Slc1a3 (PMID 19926633)

Diphenyldiselenide results in increased activity of protein:
- Gpt (PMID 17975852)

Interactions in context:
- diphenyldiselenide inhibits the reaction [Chlorpyrifos results in decreased activity of ACHE protein] (PMID 30267645)
- diphenyldiselenide inhibits the reaction [2-nitropropane results in increased expression of AFP protein] (PMID 15804453)
- [diphenyldiselenide co-treated with diphenyldiselenide] results in decreased activity of ALAD protein (PMID 18989868)
- diphenyldiselenide inhibits the reaction [Glycerol results in decreased activity of ALAD protein] (PMID 19484701)
- [Fluphenazine co-treated with diphenyldiselenide] results in decreased activity of ALAD protein (PMID 19486337)
- Glutathione inhibits the reaction [diphenyldiselenide results in decreased activity of ALAD protein] (PMID 21620807)
- diphenyldiselenide inhibits the reaction [Streptozocin results in increased expression of ALB protein] (PMID 33639173)
- diphenyldiselenide inhibits the reaction [Streptozocin results in increased activity of B2M protein] (PMID 33639173)
- diphenyldiselenide inhibits the reaction [Streptozocin results in increased expression of B2M protein] (PMID 33639173)
- [diphenyldiselenide co-treated with diphenyldiselenide] promotes the reaction [Carbon Tetrachloride results in decreased activity of CAT protein] (PMID 18989868)
- diphenyldiselenide inhibits the reaction [2-nitropropane results in decreased activity of CAT protein] (PMID 16445897, 18818063)
- diphenyldiselenide inhibits the reaction [Chlorpyrifos results in decreased activity of CAT protein] (PMID 30267645)
- diphenyldiselenide inhibits the reaction [Fluphenazine results in increased activity of CAT protein] (PMID 19486337)
- diphenyldiselenide inhibits the reaction [Glycerol results in decreased activity of CAT protein] (PMID 19484701)
- diphenyldiselenide inhibits the reaction [Streptozocin results in decreased activity of CAT protein] (PMID 33639173)
- diphenyldiselenide inhibits the reaction [Streptozocin results in decreased expression of CAT mRNA] (PMID 33639173)
- Glutathione inhibits the reaction [diphenyldiselenide results in decreased activity of CAT protein] (PMID 21620807)
- diphenyldiselenide inhibits the reaction [Streptozocin results in increased expression of CCL2 mRNA] (PMID 33639173)
- diphenyldiselenide inhibits the reaction [Cisplatin results in decreased activity of CS protein] (PMID 32860823)
- diphenyldiselenide inhibits the reaction [Streptozocin results in increased expression of CXCL8 mRNA] (PMID 33639173)
- diphenyldiselenide inhibits the reaction [[Vehicle Emissions results in increased abundance of Particulate Matter] which results in increased expression of CXCR2 mRNA] (PMID 36174737)
- diphenyldiselenide inhibits the reaction [[Vehicle Emissions results in increased abundance of Particulate Matter] which results in increased expression of ENO2 mRNA] (PMID 36174737)
- diphenyldiselenide inhibits the reaction [acephate results in increased activity of G6PC1 protein] (PMID 22778074)
- diphenyldiselenide inhibits the reaction [Cisplatin results in increased activity of G6PC1 protein] (PMID 32860823)
- diphenyldiselenide inhibits the reaction [Streptozocin results in decreased expression of GCLC mRNA] (PMID 33639173)
- diphenyldiselenide inhibits the reaction [Streptozocin results in decreased expression of GCLC protein] (PMID 33639173)
- diphenyldiselenide inhibits the reaction [[Vehicle Emissions results in increased abundance of Particulate Matter] which results in increased expression of GFAP mRNA] (PMID 36174737)
- [diphenyldiselenide co-treated with diphenyldiselenide] promotes the reaction [Carbon Tetrachloride results in increased activity of GPT protein] (PMID 18989868)
- diphenyldiselenide inhibits the reaction [Streptozocin results in decreased expression of GPX1 mRNA] (PMID 33639173)
- diphenyldiselenide inhibits the reaction [Streptozocin results in decreased expression of HMOX1 mRNA] (PMID 33639173)
- diphenyldiselenide inhibits the reaction [Streptozocin results in decreased expression of HMOX1 protein] (PMID 33639173)
- diphenyldiselenide promotes the reaction [[Vehicle Emissions results in increased abundance of Particulate Matter] which results in increased expression of HMOX1 mRNA] (PMID 36174737)
- diphenyldiselenide inhibits the reaction [Streptozocin results in decreased expression of IL10 protein] (PMID 33639173)
- diphenyldiselenide inhibits the reaction [[Vehicle Emissions results in increased abundance of Particulate Matter] which results in decreased expression of IL10 mRNA] (PMID 36174737)
- diphenyldiselenide inhibits the reaction [Streptozocin results in decreased expression of IL1B protein] (PMID 33639173)
- diphenyldiselenide inhibits the reaction [Streptozocin results in increased expression of IL1B mRNA] (PMID 33639173)
- diphenyldiselenide inhibits the reaction [Streptozocin results in increased expression of IL6 mRNA] (PMID 33639173)
- diphenyldiselenide inhibits the reaction [Streptozocin results in increased expression of IL6 protein] (PMID 33639173)
- diphenyldiselenide inhibits the reaction [Streptozocin results in increased expression of KEAP1 mRNA] (PMID 33639173)
- diphenyldiselenide inhibits the reaction [Streptozocin results in increased expression of KEAP1 protein] (PMID 33639173)
- diphenyldiselenide inhibits the reaction [Streptozocin results in increased phosphorylation of MAPK1 protein] (PMID 33639173)
- diphenyldiselenide inhibits the reaction [Streptozocin results in increased phosphorylation of MAPK3 protein] (PMID 33639173)
- diphenyldiselenide inhibits the reaction [Chlorpyrifos results in increased activity of MPO protein] (PMID 30267645)
- diphenyldiselenide inhibits the reaction [Streptozocin results in decreased expression of NFE2L2 mRNA] (PMID 33639173)
- diphenyldiselenide inhibits the reaction [Streptozocin results in decreased expression of NFE2L2 protein] (PMID 33639173)
- diphenyldiselenide promotes the reaction [[Vehicle Emissions results in increased abundance of Particulate Matter] which results in increased expression of NFE2L2 mRNA] (PMID 36174737)
- diphenyldiselenide inhibits the reaction [[Vehicle Emissions results in increased abundance of Particulate Matter] which results in increased expression of NFKB1 mRNA] (PMID 36174737)
- diphenyldiselenide inhibits the reaction [Streptozocin results in increased activity of NOS2 protein] (PMID 33639173)
- diphenyldiselenide inhibits the reaction [Streptozocin results in decreased expression of NQO1 mRNA] (PMID 33639173)
- diphenyldiselenide inhibits the reaction [Streptozocin results in decreased expression of NQO1 protein] (PMID 33639173)
- diphenyldiselenide inhibits the reaction [Cisplatin results in increased expression of SLC2A2 protein] (PMID 32860823)
- diphenyldiselenide inhibits the reaction [acephate results in increased activity of TAT protein] (PMID 22778074)
- diphenyldiselenide inhibits the reaction [Cisplatin results in increased activity of TAT protein] (PMID 32860823)
- diphenyldiselenide inhibits the reaction [Streptozocin results in increased expression of TNF mRNA] (PMID 33639173)
- diphenyldiselenide inhibits the reaction [Streptozocin results in increased expression of TNF protein] (PMID 33639173)
- diphenyldiselenide inhibits the reaction [[Vehicle Emissions results in increased abundance of Particulate Matter] which results in increased expression of TNF mRNA] (PMID 36174737)

Effects on cell and tissue processes:
- diphenyldiselenide inhibits the reaction [[Vehicle Emissions results in increased abundance of Particulate Matter] which results in increased acetylcholinesterase activity], in Brain (PMID 36174737)
- diphenyldiselenide inhibits the reaction [Chlorpyrifos affects adult locomotory behavior] (PMID 30267645)
- diphenyldiselenide inhibits the reaction [Carbon Tetrachloride results in increased alkaline phosphatase activity], in Plasma (PMID 18989868)
- diphenyldiselenide inhibits the reaction [diphenyldiselenide inhibits the reaction [Carbon Tetrachloride results in increased alkaline phosphatase activity]], in Plasma (PMID 18989868)
- diphenyldiselenide inhibits the reaction [[Cisplatin affects cholesterol metabolic process] which results in increased abundance of Cholesterol], in Blood (PMID 32860823)
- diphenyldiselenide inhibits the reaction [[Streptozocin affects cholesterol metabolic process] which results in decreased abundance of Cholesterol, HDL], in Serum (PMID 33639173)
- diphenyldiselenide inhibits the reaction [[Streptozocin affects cholesterol metabolic process] which results in increased abundance of Cholesterol], in Serum (PMID 33639173)
- diphenyldiselenide inhibits the reaction [Glycerol affects creatinine metabolic process], in Plasma (PMID 19484701)
- diphenyldiselenide inhibits the reaction [[Streptozocin affects creatinine metabolic process] which results in increased abundance of Creatinine], in Serum (PMID 33639173)
- diphenyldiselenide inhibits the reaction [Chlorpyrifos affects defecation rhythm] (PMID 30267645)
- [diphenyldiselenide co-treated with diphenyldiselenide] promotes the reaction [Carbon Tetrachloride results in increased D-glutamyltransferase activity], in Plasma (PMID 18989868)
- diphenyldiselenide inhibits the reaction [[Streptozocin affects fatty acid metabolic process] which results in increased abundance of Fatty Acids, Nonesterified], in Serum (PMID 33639173)
- diphenyldiselenide inhibits the reaction [acephate results in increased gluconeogenesis], in Plasma (PMID 22778074)
- diphenyldiselenide inhibits the reaction [Chlorpyrifos results in decreased glutathione biosynthetic process], in Cerebellum (PMID 30267645)
- diphenyldiselenide inhibits the reaction [Chlorpyrifos results in decreased glutathione biosynthetic process], in Cerebrum (PMID 30267645)
- diphenyldiselenide inhibits the reaction [Chlorpyrifos results in decreased glutathione biosynthetic process], in Mesencephalon (PMID 30267645)
- diphenyldiselenide inhibits the reaction [[Streptozocin affects glutathione metabolic process] which results in decreased abundance of Glutathione], in Kidney (PMID 33639173)
- diphenyldiselenide inhibits the reaction [[Streptozocin affects glutathione metabolic process] which results in decreased abundance of Glutathione], in Serum (PMID 33639173)
- diphenyldiselenide inhibits the reaction [[Vehicle Emissions results in increased abundance of Particulate Matter] which affects glutathione metabolic process], in Brain (PMID 36174737)
- diphenyldiselenide inhibits the reaction [Chlorpyrifos results in decreased glutathione peroxidase activity], in Mesencephalon (PMID 30267645)
- diphenyldiselenide inhibits the reaction [Chlorpyrifos results in decreased glutathione peroxidase activity], in Cerebrum (PMID 30267645)
- diphenyldiselenide inhibits the reaction [Chlorpyrifos results in decreased glutathione peroxidase activity], in Cerebellum (PMID 30267645)
- diphenyldiselenide inhibits the reaction [Glycerol results in decreased glutathione peroxidase activity], in Kidney (PMID 19484701)
- diphenyldiselenide inhibits the reaction [Streptozocin results in decreased glutathione peroxidase activity], in Kidney (PMID 33639173)
- diphenyldiselenide inhibits the reaction [Chlorpyrifos results in decreased glutathione transferase activity], in Mesencephalon (PMID 30267645)
- diphenyldiselenide inhibits the reaction [Chlorpyrifos results in decreased glutathione transferase activity], in Cerebrum (PMID 30267645)
- diphenyldiselenide inhibits the reaction [Chlorpyrifos results in decreased glutathione transferase activity], in Cerebellum (PMID 30267645)
- diphenyldiselenide results in increased glutathione transferase activity, in Kidney (PMID 19484701)
- diphenyldiselenide inhibits the reaction [[Cisplatin affects glycogen metabolic process] which results in increased abundance of Glycogen], in Liver (PMID 32860823)
- diphenyldiselenide inhibits the reaction [Cisplatin results in increased hexokinase activity], in Liver (PMID 32860823)
- diphenyldiselenide inhibits the reaction [Chlorpyrifos results in increased hydrogen peroxide biosynthetic process], in Mesencephalon (PMID 30267645)
- [diphenyldiselenide co-treated with diphenyldiselenide] promotes the reaction [Carbon Tetrachloride results in decreased L-ascorbic acid biosynthetic process], in Kidney (PMID 18989868)
- diphenyldiselenide inhibits the reaction [Glycerol results in decreased L-ascorbic acid biosynthetic process], in Kidney (PMID 19484701)
- diphenyldiselenide inhibits the reaction [Carbon Tetrachloride results in increased L-aspartate:2-oxoglutarate aminotransferase activity], in Plasma (PMID 18989868)
- diphenyldiselenide inhibits the reaction [Cisplatin results in increased L-aspartate:2-oxoglutarate aminotransferase activity], in Blood (PMID 32860823)
- diphenyldiselenide inhibits the reaction [diphenyldiselenide inhibits the reaction [Carbon Tetrachloride results in increased L-aspartate:2-oxoglutarate aminotransferase activity]], in Plasma (PMID 18989868)
- diphenyldiselenide results in increased L-aspartate:2-oxoglutarate aminotransferase activity, in Plasma (PMID 17975852)
- [diphenyldiselenide co-treated with diphenyldiselenide] promotes the reaction [Carbon Tetrachloride results in increased leukocyte migration involved in inflammatory response], in Liver (PMID 18989868)
- [diphenyldiselenide co-treated with diphenyldiselenide] promotes the reaction [Carbon Tetrachloride results in increased lipid catabolic process], in Liver (PMID 18989868)
- [diphenyldiselenide co-treated with diphenyldiselenide] promotes the reaction [Carbon Tetrachloride results in increased lipid catabolic process], in Kidney (PMID 18989868)
- diphenyldiselenide inhibits the reaction [Chlorpyrifos results in increased lipid catabolic process], in Mesencephalon (PMID 30267645)
- diphenyldiselenide inhibits the reaction [Chlorpyrifos results in increased lipid catabolic process], in Cerebrum (PMID 30267645)
- diphenyldiselenide inhibits the reaction [Chlorpyrifos results in increased lipid catabolic process], in Cerebellum (PMID 30267645)
- diphenyldiselenide inhibits the reaction [[Cisplatin affects lipid catabolic process] which results in increased abundance of Thiobarbituric Acid Reactive Substances], in Liver (PMID 32860823)
- diphenyldiselenide inhibits the reaction [[Streptozocin affects lipid catabolic process] which results in increased abundance of Malondialdehyde], in Kidney (PMID 33639173)
- diphenyldiselenide inhibits the reaction [[Streptozocin affects lipid catabolic process] which results in increased abundance of Malondialdehyde], in Serum (PMID 33639173)
- diphenyldiselenide inhibits the reaction [ferrous sulfate results in increased lipid oxidation], in Brain, Subcellular Fractions (PMID 25862122)
- diphenyldiselenide inhibits the reaction [Nitroprusside results in increased lipid oxidation], in Brain, Subcellular Fractions (PMID 25862122)
- diphenyldiselenide inhibits the reaction [Chlorpyrifos affects locomotion involved in locomotory behavior] (PMID 30267645)
- diphenyldiselenide inhibits the reaction [Fluphenazine results in increased membrane lipid catabolic process], in Liver (PMID 19486337)
- diphenyldiselenide inhibits the reaction [Fluphenazine results in increased membrane lipid catabolic process], in Kidney (PMID 19486337)
- diphenyldiselenide inhibits the reaction [Chlorpyrifos affects motor behavior] (PMID 30267645)
- [diphenyldiselenide co-treated with diphenyldiselenide] promotes the reaction [Carbon Tetrachloride results in increased necrotic cell death], in Liver (PMID 18989868)
- diphenyldiselenide inhibits the reaction [[Vehicle Emissions results in increased abundance of Particulate Matter] which results in increased negative regulation of catalase activity], in Brain (PMID 36174737)
- diphenyldiselenide inhibits the reaction [[Vehicle Emissions results in increased abundance of Particulate Matter] which results in increased negative regulation of glutathione peroxidase activity], in Brain (PMID 36174737)
- diphenyldiselenide inhibits the reaction [[Vehicle Emissions results in increased abundance of Particulate Matter] which results in increased negative regulation of superoxide dismutase activity], in Brain (PMID 36174737)
- diphenyldiselenide inhibits the reaction [[Cisplatin affects nitric oxide metabolic process] which results in increased abundance of Nitric Oxide], in Liver (PMID 32860823)
- diphenyldiselenide inhibits the reaction [[Streptozocin affects nitric oxide metabolic process] which results in increased abundance of Nitric Oxide], in Serum (PMID 33639173)
- diphenyldiselenide inhibits the reaction [[Streptozocin affects nitric oxide metabolic process] which results in increased abundance of Nitric Oxide], in Kidney (PMID 33639173)
- diphenyldiselenide inhibits the reaction [Cisplatin results in increased protein oxidation], in Liver (PMID 32860823)
- [Methylmercury Compounds co-treated with diphenyldiselenide] results in increased reactive oxygen species biosynthetic process, in Liver (PMID 24459674)
- diphenyldiselenide inhibits the reaction [[Cisplatin affects reactive oxygen species metabolic process] which results in increased abundance of Reactive Oxygen Species], in Liver (PMID 32860823)
- diphenyldiselenide inhibits the reaction [Streptozocin affects regulation of urine volume], in Urine (PMID 33639173)
- diphenyldiselenide inhibits the reaction [Fluphenazine results in increased response to oxidative stress], in Liver (PMID 19486337)
- diphenyldiselenide inhibits the reaction [Fluphenazine results in increased response to oxidative stress], in Kidney (PMID 19486337)
- diphenyldiselenide inhibits the reaction [Chlorpyrifos results in decreased superoxide dismutase activity], in Mesencephalon (PMID 30267645)
- diphenyldiselenide inhibits the reaction [Chlorpyrifos results in decreased superoxide dismutase activity], in Cerebrum (PMID 30267645)
- diphenyldiselenide inhibits the reaction [Chlorpyrifos results in decreased superoxide dismutase activity], in Cerebellum (PMID 30267645)
- diphenyldiselenide inhibits the reaction [Streptozocin results in decreased superoxide dismutase activity], in Kidney (PMID 33639173)
- diphenyldiselenide inhibits the reaction [Streptozocin results in decreased superoxide dismutase activity], in Serum (PMID 33639173)
- diphenyldiselenide inhibits the reaction [acephate results in increased triglyceride biosynthetic process], in Plasma (PMID 22778074)
- diphenyldiselenide inhibits the reaction [[Cisplatin affects triglyceride metabolic process] which results in increased abundance of Triglycerides], in Blood (PMID 32860823)
- diphenyldiselenide inhibits the reaction [[Cisplatin affects triglyceride metabolic process] which results in increased abundance of Triglycerides], in Liver (PMID 32860823)
- diphenyldiselenide inhibits the reaction [[Streptozocin affects triglyceride metabolic process] which results in increased abundance of Triglycerides], in Serum (PMID 33639173)
- diphenyldiselenide inhibits the reaction [[Streptozocin affects triglyceride metabolic process] which results in increased abundance of Triglycerides], in Kidney (PMID 33639173)
